EC 1.14.15.28: cholest-4-en-3-one 26-monooxygenase [(25R)-3-oxocholest-4-en-26-oate forming] (BRENDA)
Synonyms: CYP142, CYP142A1, CYP142A2, EC 1.14.13.221
MetaCyc pathways: cholesterol degradation to androstenedione II (cholesterol dehydrogenase)

Protein in Mycobacterium tuberculosis: studied in [Ouellet 2009, Johnston 2010]; cyp142 (P9WPL5) [Driscoll 2010, Johnston 2012]
Reaction and mechanism in Mycobacterium tuberculosis: (25R)-26-hydroxycholest-4-en-3-one + 2 reduced [2Fe-2S] ferredoxin + O2 = (25R)-26-oxocholest-4-en-3-one + 2 oxidized [2Fe-2S] ferredoxin + 2 H2O ((1b)) [Driscoll 2010]; (25R)-26-oxocholest-4-en-3-one + 2 reduced [2Fe-2S] ferredoxin + O2 = (25R)-3-oxocholest-4-en-26-oate + 2 oxidized [2Fe-2S] ferredoxin + H2O ((1c)) [Driscoll 2010]; cholest-4-en-3-one + 2 reduced [2Fe-2S] ferredoxin + O2 = (25R)-26-hydroxycholest-4-en-3-one + 2 oxidized [2Fe-2S] ferredoxin + H2O ((1a)) [Driscoll 2010]; cholest-4-en-3-one + 6 reduced [2Fe-2S] ferredoxin + 3 O2 = (25R)-3-oxocholest-4-en-26-oate + 6 oxidized [2Fe-2S] ferredoxin + 4 H2O (overall reaction) [Driscoll 2010]
Natural substrates and products in Mycobacterium tuberculosis: cholest-4-en-3-one + 6 reduced [2Fe-2S] ferredoxin + 3 O2 -> (25R)-3-oxocholest-4-en-26-oate + 6 oxidized [2Fe-2S] ferredoxin + 4 H2O (dominant P450 enzyme responsible for initiating steroid side chain degradation in Mycobacterium tuberculosis. It is suggested that cholest-4-en-3-one rather than cholesterol is the most relevant in vivo substrate) [Johnston 2010]; cholest-4-en-3-one + 6 reduced [2Fe-2S] ferredoxin + 3 O2 -> (25R)-3-oxocholest-4-en-26-oate + 6 oxidized [2Fe-2S] ferredoxin + 4 H2O (the enzyme participates in cholesterol degradation) [Johnston 2010]; cholest-4-en-3-one + 6 reduced [2Fe-2S] ferredoxin + 3 O2 -> (25R)-3-oxocholest-4-en-26-oate + 6 oxidized [2Fe-2S] ferredoxin + 4 H2O (the enzyme can receive electrons from ferredoxin reductase in vitro, its natural electron donor is not known yet. The enzyme of the bacterial pathogen is involved degradation of the host cholesterol) [Driscoll 2010]
Substrates and products in Mycobacterium tuberculosis: (25R)-26-hydroxycholest-4-en-3-one + reduced ferredoxin [iron-sulfur] cluster + 2 H+ + O2 -> (25R)-26-oxocholest-4-en-3-one + 2 oxidized ferredoxin [iron-sulfur] cluster + H2O [Johnston 2010]; (25R)-26-oxocholest-4-en-3-one + 2 reduced ferredoxin [iron-sulfur] cluster + 2 H+ + O2 -> (25R)-3-oxocholest-4-en-26-oate + 2 oxidized ferredoxin [iron-sulfur] cluster + H2O [Johnston 2010]; cholest-4-en-3-one + 6 reduced [2Fe-2S] ferredoxin + 3 O2 -> (25R)-3-oxocholest-4-en-26-oate + 6 oxidized [2Fe-2S] ferredoxin + 4 H2O (the enzyme catalyses the hydroxylation of the C-26 carbon, followed by oxidation of the alcohol to the carboxylic acid via the aldehyde intermediate, initiating the degradation of the alkyl side-chain of cholesterol. The products are exclusively in the (25R) conformation) [Johnston 2010]; cholesterol + 6 reduced [2Fe-2S] ferredoxin + 3 O2 -> 3beta-hydroxycholest-5-en-26-oic acid + 6 oxidized [2Fe-2S] ferredoxin + 4 H2O [Johnston 2010, Driscoll 2010]; cholest-4-en-3-one + 6 reduced [2Fe-2S] ferredoxin + 3 O2 -> (25R)-3-oxocholest-4-en-26-oate + 6 oxidized [2Fe-2S] ferredoxin + 4 H2O (catalyses the hydroxylation of the C-26 carbon, followed by oxidation of the alcohol to the carboxylic acid via the aldehyde intermediate, initiating the degradation of the alkyl side-chain of cholesterol. The products are exclusively in the (25R) conformation) [Driscoll 2010]; (25R)-25-bromo-27-norcholesterol + 6 reduced [2Fe-2S] ferredoxin + 3 O2 -> (25R)-25-bromo-27-norcholesterol-26-oate + 6 oxidized [2Fe-2S] ferredoxin + 4 H2O [Johnston 2012]; 26-methylcholesterol + 6 reduced [2Fe-2S] ferredoxin + 3 O2 -> (25R)-3beta-hydroxycholest-5-en-27-oate + 6 oxidized [2Fe-2S] ferredoxin + 4 H2O [Johnston 2012]; cholest-5-en-3-beta-ol + 6 reduced [2Fe-2S] ferredoxin + 3 O2 -> (25R)-3beta-hydroxycholest-5-en-26-oate + 6 oxidized [2Fe-2S] ferredoxin + 4 H2O [Johnston 2012]; lanosterol + 6 reduced [2Fe-2S] ferredoxin + 3 O2 -> lanosterol-26-oate + 6 oxidized [2Fe-2S] ferredoxin + 4 H2O [Johnston 2012]; no substrates: 25-thia-27-norcholesterol, 24-bromochol-5-enol, 26-methylcholesta-5,25(26)-dienol [Johnston 2012]
Cofactors in Mycobacterium tuberculosis: cytochrome P450 (cytochrome P450-dependent monooxygenase) [Johnston 2010]
Inhibitors (-) in Mycobacterium tuberculosis: the enzyme is relatively resistant to nitric oxide [Ouellet 2009]
KM in Mycobacterium tuberculosis: 0.0077 mM for cholesterol (21°C, pH 7.4) [Johnston 2010]; 0.0118 mM for cholest-4-en-3-one (21°C, pH 7.4) [Johnston 2010]
kcat in Mycobacterium tuberculosis: 0.278 s-1 for cholesterol (21°C, pH 7.4) [Johnston 2010]; 1.4 s-1 for cholest-4-en-3-one (21°C, pH 7.4) [Johnston 2010]; 0.163 s-1 for 26-methylcholesterol (pH 7.5, 25°C) [Johnston 2012]; 0.278 s-1 for cholest-5-en-3-beta-ol (pH 7.5, 25°C) [Johnston 2012]; 0.299 s-1 for (25R)-25-bromo-27-norcholesterol (pH 7.5, 25°C) [Johnston 2012]; 0.368 s-1 for (25R)-25-bromo-27-norcholesterol (pH 7.5, 25°C) [Johnston 2012]
kcat/KM in Mycobacterium tuberculosis: 36.1 mM-1 s-1 for cholesterol (21°C, pH 7.4) [Johnston 2010]; 118.6 mM-1 s-1 for cholest-4-en-3-one (21°C, pH 7.4) [Johnston 2010]
Function in Mycobacterium tuberculosis: metabolism (the enzyme is involved in host response modulation and cholesterol metabolism) [Driscoll 2010]
Temperature optimum in Mycobacterium tuberculosis: 21 °C (assay at) [Johnston 2010]
pH stability in Mycobacterium tuberculosis: 6 (the substrate free enzyme is unstable and aggregates) [Driscoll 2010]; 7 (the P450 form of CYP142 is most stable at pH 7, and larger proportions of the P420 species are formed at the higher pH values, with near-complete P420 formation at pH 9) [Driscoll 2010]; 8 (the spectrum for the Fe2+-CO form is notably unstable, and the P450 species progressively collapses over time with P420 accumulation) [Driscoll 2010]
Stability in Mycobacterium tuberculosis: completely to the P450 state on binding of cholest-4-en-3-one at pH 8.0 [Driscoll 2010]; stabilizing effect of substrate binding on the thiolate-coordinated CYP142, to the extent that the P420 form of CYP142 can be converted almost [Driscoll 2010]
Crystal structure in Mycobacterium tuberculosis: sitting drop method, the CYP142 crystal structure is solved to 1.6 A [Driscoll 2010]
Cloning in Mycobacterium tuberculosis: expressed in Escherichia coli DH5alpha cells [Ouellet 2009]; expressed in Escherichia coli [Johnston 2010]
Purification in Mycobacterium tuberculosis: Ni2+-affinity column chromatography and Q Sepharose column chromatography [Ouellet 2009]
Names used in Mycobacterium tuberculosis: CYP142 [Ouellet 2009, Driscoll 2010]; CYP142A1 [Johnston 2010, Johnston 2012]

Protein in Mycolicibacterium smegmatis: studied in [Garcia-Fernandez 2013]; cyp142 (A0R4Q6) [Frank 2014]
Natural substrates and products in Mycolicibacterium smegmatis: cholest-4-en-3-one + 6 reduced [2Fe-2S] ferredoxin -> (25R)-3-oxocholest-4-en-26-oate + 6 oxidized [2Fe-2S] ferredoxin + 4 H2O [Garcia-Fernandez 2013, Frank 2014]
Cofactors in Mycolicibacterium smegmatis: heme [Garcia-Fernandez 2013]
KM in Mycolicibacterium smegmatis: 0.0103 mM for cholest-4-en-3-one (at pH 7.5 and 37°C) [Garcia-Fernandez 2013]; 0.0398 mM for cholest-4-en-3-one (at pH 7.4 and 25°C) [Frank 2014]
Crystal structure in Mycolicibacterium smegmatis: in complex with cholesteryl sulfate, sitting drop vapor diffusion method, using 20-25% PEG 3350, 10-13% (v/v) glycerol, and 50 mM MgCl2 [Frank 2014]
Cloning in Mycolicibacterium smegmatis: expressed in Escherichia coli DH5alpha cells [Garcia-Fernandez 2013]
Purification in Mycolicibacterium smegmatis: Ni-NTA column chromatography, SP-Sepharose column chromatography, and Q-Sepharose column chromatography [Garcia-Fernandez 2013]; nickel-nitrilotriacetic acid column chromatography and Q-Sepharose column chromatography [Frank 2014]
Names used in Mycolicibacterium smegmatis: CYP142A1 (isoform) [Garcia-Fernandez 2013]; CYP142A2 (isoform) [Garcia-Fernandez 2013]; CYP142A2 [Frank 2014]

Protein in Mycobacterium tuberculosis H37Rv: studied in [Ouellet 2009, Johnston 2010]; cyp142 (P9WPL5) [Johnston 2012]
Natural substrates and products in Mycobacterium tuberculosis H37Rv: cholest-4-en-3-one + 6 reduced [2Fe-2S] ferredoxin + 3 O2 -> (25R)-3-oxocholest-4-en-26-oate + 6 oxidized [2Fe-2S] ferredoxin + 4 H2O (dominant P450 enzyme responsible for initiating steroid side chain degradation in Mycobacterium tuberculosis. It is suggested that cholest-4-en-3-one rather than cholesterol is the most relevant in vivo substrate) [Johnston 2010]; cholest-4-en-3-one + 6 reduced [2Fe-2S] ferredoxin + 3 O2 -> (25R)-3-oxocholest-4-en-26-oate + 6 oxidized [2Fe-2S] ferredoxin + 4 H2O (the enzyme participates in cholesterol degradation) [Johnston 2010]
Substrates and products in Mycobacterium tuberculosis H37Rv: cholest-4-en-3-one + 6 reduced [2Fe-2S] ferredoxin + 3 O2 -> (25R)-3-oxocholest-4-en-26-oate + 6 oxidized [2Fe-2S] ferredoxin + 4 H2O (the enzyme catalyses the hydroxylation of the C-26 carbon, followed by oxidation of the alcohol to the carboxylic acid via the aldehyde intermediate, initiating the degradation of the alkyl side-chain of cholesterol. The products are exclusively in the (25R) conformation) [Johnston 2010]; (25R)-25-bromo-27-norcholesterol + 6 reduced [2Fe-2S] ferredoxin + 3 O2 -> (25R)-25-bromo-27-norcholesterol-26-oate + 6 oxidized [2Fe-2S] ferredoxin + 4 H2O [Johnston 2012]; 26-methylcholesterol + 6 reduced [2Fe-2S] ferredoxin + 3 O2 -> (25R)-3beta-hydroxycholest-5-en-27-oate + 6 oxidized [2Fe-2S] ferredoxin + 4 H2O [Johnston 2012]; cholest-5-en-3-beta-ol + 6 reduced [2Fe-2S] ferredoxin + 3 O2 -> (25R)-3beta-hydroxycholest-5-en-26-oate + 6 oxidized [2Fe-2S] ferredoxin + 4 H2O [Johnston 2012]; lanosterol + 6 reduced [2Fe-2S] ferredoxin + 3 O2 -> lanosterol-26-oate + 6 oxidized [2Fe-2S] ferredoxin + 4 H2O [Johnston 2012]; no substrates: 25-thia-27-norcholesterol, 24-bromochol-5-enol, 26-methylcholesta-5,25(26)-dienol [Johnston 2012]

Protein in Mycobacterium tuberculosis ATCC 25618: cyp142 (P9WPL5) [Driscoll 2010]
Natural substrates and products in Mycobacterium tuberculosis ATCC 25618: cholest-4-en-3-one + 6 reduced [2Fe-2S] ferredoxin + 3 O2 -> (25R)-3-oxocholest-4-en-26-oate + 6 oxidized [2Fe-2S] ferredoxin + 4 H2O (the enzyme can receive electrons from ferredoxin reductase in vitro, its natural electron donor is not known yet. The enzyme of the bacterial pathogen is involved degradation of the host cholesterol) [Driscoll 2010]
Substrates and products in Mycobacterium tuberculosis ATCC 25618: cholest-4-en-3-one + 6 reduced [2Fe-2S] ferredoxin + 3 O2 -> (25R)-3-oxocholest-4-en-26-oate + 6 oxidized [2Fe-2S] ferredoxin + 4 H2O (catalyses the hydroxylation of the C-26 carbon, followed by oxidation of the alcohol to the carboxylic acid via the aldehyde intermediate, initiating the degradation of the alkyl side-chain of cholesterol. The products are exclusively in the (25R) conformation) [Driscoll 2010]; cholesterol + 6 reduced [2Fe-2S] ferredoxin + 3 O2 -> 3beta-hydroxycholest-5-en-26-oic acid + 6 oxidized [2Fe-2S] ferredoxin + 4 H2O [Driscoll 2010]

Natural substrates and products in Mycobacterium tuberculosis CDC 1551: cholest-4-en-3-one + 6 reduced [2Fe-2S] ferredoxin + 3 O2 -> (25R)-3-oxocholest-4-en-26-oate + 6 oxidized [2Fe-2S] ferredoxin + 4 H2O (dominant P450 enzyme responsible for initiating steroid side chain degradation in Mycobacterium tuberculosis. It is suggested that cholest-4-en-3-one rather than cholesterol is the most relevant in vivo substrate) [Johnston 2010]; cholest-4-en-3-one + 6 reduced [2Fe-2S] ferredoxin + 3 O2 -> (25R)-3-oxocholest-4-en-26-oate + 6 oxidized [2Fe-2S] ferredoxin + 4 H2O (the enzyme participates in cholesterol degradation) [Johnston 2010]
Substrates and products in Mycobacterium tuberculosis CDC 1551: cholest-4-en-3-one + 6 reduced [2Fe-2S] ferredoxin + 3 O2 -> (25R)-3-oxocholest-4-en-26-oate + 6 oxidized [2Fe-2S] ferredoxin + 4 H2O (the enzyme catalyses the hydroxylation of the C-26 carbon, followed by oxidation of the alcohol to the carboxylic acid via the aldehyde intermediate, initiating the degradation of the alkyl side-chain of cholesterol. The products are exclusively in the (25R) conformation) [Johnston 2010]

Protein in Mycolicibacterium smegmatis mc(2)155: studied in [Garcia-Fernandez 2013]
Natural substrates and products in Mycolicibacterium smegmatis mc(2)155: cholest-4-en-3-one + 6 reduced [2Fe-2S] ferredoxin -> (25R)-3-oxocholest-4-en-26-oate + 6 oxidized [2Fe-2S] ferredoxin + 4 H2O [Garcia-Fernandez 2013]

References:
[Ouellet 2009] Ouellet, H.; Lang, J.; Couture, M.; De Montellano, P. Reaction of Mycobacterium tuberculosis Cytochrome P450 enzymes with nitric oxide (2009), Biochemistry, 48, 863-872.
[Johnston 2010] Johnston, J.B.; Ouellet, H.; Ortiz de Montellano, P.R. Functional redundancy of steroid C26-monooxygenase activity in Mycobacterium tuberculosis revealed by biochemical and genetic analyses (2010), J. Biol. Chem., 285, 36352-36360.
[Driscoll 2010] Driscoll, M.D.; McLean, K.J.; Levy, C.; Mast, N.; Pikuleva, I.A.; Lafite, P.; Rigby, S.E.; Leys, D.; Munro, A.W. Structural and biochemical characterization of Mycobacterium tuberculosis CYP142: evidence for multiple cholesterol 27-hydroxylase activities in a human pathogen (2010), J. Biol. Chem., 285, 38270-38282.
[Garcia-Fernandez 2013] Garcia-Fernandez, E.; Frank, D.J.; Galan, B.; Kells, P.M.; Podust, L.M.; Garcia, J.L.; Ortiz de Montellano, P.R. A highly conserved mycobacterial cholesterol catabolic pathway (2013), Environ. Microbiol., 15, 2342-2359.
[Frank 2014] Frank, D.J.; Madrona, Y.; Ortiz de Montellano, P.R. Cholesterol ester oxidation by mycobacterial cytochrome P450 (2014), J. Biol. Chem., 289, 30417-30425.
[Johnston 2012] Johnston, J.B.; Singh, A.A.; Clary, A.A.; Chen, C.K.; Hayes, P.Y.; Chow, S.; De Voss, J.J.; Ortiz de Montellano, P.R. Substrate analog studies of the omega-regiospecificity of Mycobacterium tuberculosis cholesterol metabolizing cytochrome P450 enzymes CYP124A1, CYP125A1 and CYP142A1 (2012), Bioorg. Med. Chem., 20, 4064-4081 .